The H+- or Na+-translocating F-type, V-type and A-type ATPase (F-ATPase) Superfamily (TC 3.A.2) (part 2 of 3)
============================================================

Transporter Classification Database family. Class 3: Primary Active Transporters; subclass 3.A: P-P-bond-hydrolysis-driven transporters. 30 transport systems.

3.A.2.2.2  Na+-translocating V-type ATPase. The V-ATPase of E. hirae (EhV-ATPase) is composed of a soluble catalytic domain (V1; NtpA3-B3-D-G) and an integral membrane domain (V0; NtpI-K10) connected by a central and two peripheral stalks (NtpC, NtpD-G and NtpE-F) (see schematic figure 1 on pg. 60 of Muhammed et al., 2012). The membrane rotor ring of the Na+-ATPase consists of 10 NtpK subunits, which are homologs of the 16-KDa and 8-KDa proteolipids found in other V-ATPases and F-ATPases. Each NtpK subunit has four transmembrane alpha helices, with a sodium ion bound between helices 2 and 4 at a site buried deeply in the membrane that includes the essential residue glutamate-139 (Murata et al. 2005). This site is probably connected to the membrane surface by two half-channels in subunit NtpI, against which the ring rotates. Symmetry mismatch between the rotor and catalytic domains appears to be an intrinsic feature of both V- and F-ATPases (Murata et al. 2005). The EhV-ATPase is a Na+ pump in. Tsunoda et al. 2018 presented the entire structure of detergent-solubilized EhV-ATPase by single-particle cryo-EM using Zernike phase plates. The cryo-EM map showed one of three catalytic conformations. To further stabilize the originally heterogeneous structure caused by ATP hydrolysis, a peptide epitope tag system interfered with rotation of the central rotor by binding the Fab. As a result, the map unexpectedly showed another catalytic conformation of EhV-ATPase. These two conformations with and without Fab conversely coincided with those of the minor state 2 and the major state 1 of Thermus thermophilus V/A-ATPase, respectively. The most prominent feature in EhV-ATPase was the off-axis rotor, where the cytoplasmic V1 domain was connected to the Vo domain through the off-axis central rotor. Compared to the structure of ATP synthases, the larger size of the interface between the transmembrane a-subunit and c-ring of EhV-ATPase would be more advantageous for active ion pumping (Tsunoda et al. 2018).
Example: V-type ATPase of Enterococcus hirae NtpA (Q08636) NtpB (Q08637) NtpC (NtpP) (P43456) NtpD (P43435) NtpE (NtpO) (P43436) NtpF (NtpL) (P43437) NtpG (NtpQ) (P43455) NtpH (P43438) NtpI (NtpM) (P43439) NtpK (NtpN) (P43457) [Bacteria]
Substrates: sodium(1+)
Proteins: ntpE (P43436) - V-type sodium ATPase subunit E - Enterococcus hirae (strain ATCC 9790 / DSM 20160 / JCM 8729 / LMG 6399 / NBRC 3181 / NCIMB 6459 / NCDO 1258 / NCTC 12367 / WDCM 00089 / R); ntpF (P43437) - V-type sodium ATPase subunit F - Enterococcus hirae (strain ATCC 9790 / DSM 20160 / JCM 8729 / LMG 6399 / NBRC 3181 / NCIMB 6459 / NCDO 1258 / NCTC 12367 / WDCM 00089 / R); ntpI (P43439) - V-type sodium ATPase subunit I - Enterococcus hirae (strain ATCC 9790 / DSM 20160 / JCM 8729 / LMG 6399 / NBRC 3181 / NCIMB 6459 / NCDO 1258 / NCTC 12367 / WDCM 00089 / R); ntpG (P43455) - V-type sodium ATPase subunit G - Enterococcus hirae (strain ATCC 9790 / DSM 20160 / JCM 8729 / LMG 6399 / NBRC 3181 / NCIMB 6459 / NCDO 1258 / NCTC 12367 / WDCM 00089 / R); ntpC (P43456) - V-type sodium ATPase subunit C - Enterococcus hirae (strain ATCC 9790 / DSM 20160 / JCM 8729 / LMG 6399 / NBRC 3181 / NCIMB 6459 / NCDO 1258 / NCTC 12367 / WDCM 00089 / R); ntpK (P43457) - V-type sodium ATPase subunit K - Enterococcus hirae (strain ATCC 9790 / DSM 20160 / JCM 8729 / LMG 6399 / NBRC 3181 / NCIMB 6459 / NCDO 1258 / NCTC 12367 / WDCM 00089 / R); ntpA (Q08636) - V-type sodium ATPase catalytic subunit A - Enterococcus hirae (strain ATCC 9790 / DSM 20160 / JCM 8729 / LMG 6399 / NBRC 3181 / NCIMB 6459 / NCDO 1258 / NCTC 12367 / WDCM 00089 / R); ntpB (Q08637) - V-type sodium ATPase subunit B - Enterococcus hirae (strain ATCC 9790 / DSM 20160 / JCM 8729 / LMG 6399 / NBRC 3181 / NCIMB 6459 / NCDO 1258 / NCTC 12367 / WDCM 00089 / R); ntpD (P43435) - V-type sodium ATPase subunit D - Enterococcus hirae (strain ATCC 9790 / DSM 20160 / JCM 8729 / LMG 6399 / NBRC 3181 / NCIMB 6459 / NCDO 1258 / NCTC 12367 / WDCM 00089 / R); P43438 - V-type sodium ATPase subunit H - Enterococcus hirae
Structures: 2BL2, 2CYD, 2DB4, 3AON, 3VR4, 3VR5, 3VR6, 3AOU, 3VR2, 3VR3, 5KNB, 5KNC, 5KND, 5ZE9, 5ZEA
PMIDs: 8157629, 8144530, 8373385
Pfam: PF01496, PF00137, PF01992, PF01990

3.A.2.2.3  H+-translocating V-type ATPase. The d-subunit couples ATP hydrolysis to H+ transport (Owegi et al., 2006). The a subunit (Vph1p) most likely has an 8 TMS topology (Kartner et al. 2013; Knight and Behm 2012). Structures for three rotational states show ten proteolipid subunits in the c-ring, setting the ATP:H+ ratio for proton pumping. Long tilted TMSs in the a-subunit interact with the c-ring. V-ATPase's membrane sector, Vo, has been implicated in functions including membrane fusion and neurotransmitter release. Couoh-Cardel et al. 2016 reported that the purified V-ATPase c subunit ring (c-ring) forms dimers mediated by the c subunits' cytoplasmic loops. Electrophysiological measurements of the c-ring reconstituted into a planar lipid bilayer revealed a large unitary conductance of ~8.3 nS. A role of the c-ring in membrane fusion and neuronal communication was suggested (Couoh-Cardel et al. 2016). The three different maps reveal the conformational changes that occur to couple rotation in the symmetry-mismatched soluble catalytic region to the membrane-bound proton-translocating region. Almost all of the subunits undergo conformational changes during the transitions between these three rotational states (Zhao et al. 2015). The structures of these states provide direct evidence that deformation during rotation enables the smooth transmission of power through rotary ATPases. Increases in glucose stimulate V-ATPase assembly and activity while glucose deprivation triggers rapid V-ATPase disassembly and inactivation in yeast. However, the opposite phenomenon is observed in mammalian cells, specifically that V-ATPase assembly and activation increases when glucose is lost (Parra and Hayek 2018). The 3.5 Å resolution cryoEM structure of the lipid nanodisc-reconstituted Vo proton channel, captured in a physiologically relevant autoinhibited state, revealing the residues that constitute the proton pathway at the interface of the proteolipid ring and subunit a has been solved (Roh et al. 2018). The chemical basis of transmembrane proton transport was proposed. Roh et al. 2018 discovered that the C terminus of the assembly factor Voa1 (TC# 9.B.206.2.1)) is an integral component of the mature Vo. Voa1's C-terminal transmembrane alpha helix is bound inside the proteolipid ring, where it contributes to the stability of the complex. The structure rationalizes possible mechanisms by which mutations in human Vo can result in disease phenotypes (Roh et al. 2018). The cytosolic N-terminal domain of the V-ATPase a-subunits is a regulatory hub targeted by multiple signals (Tuli and Kane 2023).
Example: V-type ATPase of Saccharomyces cerevisiae VMA2 (B1) VMA1 (A) CUP5 (c1; VMA3) VMA8 (D) VMA7 (F) PPA1 VMA10 (G1) VMA5 (C1) VMA6 (d1) VPH1 (a1; vacuole) VMA4 (E1) VMA11 (C1) VMA13 (H1) STV1 (a; Golgi) (P37296) VMA9 (e) (Q3E7B6) VMA16 (C'') (P23968) [An arginine residue (Arg-735) in transmembrane helix 7 (TMS7) of subunit a of the yeast ATPase is known to be essential for proton translocation. Arginine residues are usually assumed to 'snorkel' toward the protein surface when exposed to a hydrophobic environment. However, Hohlweg et al. 2018 obtained evidence for the formation of a transient, membrane-embedded cation-π interaction in TM7 between Arg-735 and two highly conserved nearby aromatic residues, Tyr-733 and Trp-737. They proposed a mechanism by which the transient, membrane-embedded cation-π complex provides the necessary energy to keep the charged side chain of Arg-735 within the hydrophobic membrane. Such cation-π interactions may define a general mechanism to retain charged amino acids in a hydrophobic membrane environment (Hohlweg et al. 2018). A 2.7-A cryo-EM structure of the yeast Vo proton channel revealed the location of ordered water molecules along the proton path, details of specific protein-lipid interactions, and the architecture of the membrane scaffold protein (Roh et al. 2020) as well as a state of Vo showing the c-ring rotated by ~14 degrees. Two rotary states are in thermal equilibrium and depict how the protonation state of essential glutamic acid residues couples water-mediated proton transfer with c-ring rotation. Resuts suggest a mechanism for inhibition of passive proton transport as observed for free Vo that is generated as a result of V-ATPase regulation by reversible disassembly in vivo (Roh et al. 2020). Vacuolar H+-ATPase dysfunction rescues intralumenal vesicle cargo sorting in yeast lacking PI(3,5)P2 or Doa4 (Wilson et al. 2021). The V-ATPase a-subunit is a two-domain protein containing a C-terminal transmembrane domain responsible for proton transport and an N-terminal cytosolic domain that is a regulatory hub, integrating environmental inputs to regulate assembly, localization, and V-ATPase activity. S. cerevisiae encodes two organelle-specific a-isoforms, Stv1 in the Golgi and Vph1 in the vacuole (Tuli and Kane 2023). The significance of the plasma membrane H+-ATPase and V-ATPase for growth and pathogenicity in pathogenic fungi has been discussed (Yang and Peng 2023)., Eukaryotes]
Substrates: hydron
Proteins: VMA2 (P16140) - V-type proton ATPase subunit B - Saccharomyces cerevisiae (strain ATCC 204508 / S288c) (Baker's yeast) - Mitochondrion; VMA1 (P17255) - V-type proton ATPase catalytic subunit A - Saccharomyces cerevisiae (strain ATCC 204508 / S288c) (Baker's yeast) - Endomembrane system; VMA4 (P22203) - V-type proton ATPase subunit E - Saccharomyces cerevisiae (strain ATCC 204508 / S288c) (Baker's yeast); VMA16 (P23968) - V-type proton ATPase subunit c'' - Saccharomyces cerevisiae (strain ATCC 204508 / S288c) (Baker's yeast) - 5 TMS - Membrane / Multi-pass membrane protein; VMA3 (P25515) - V-type proton ATPase subunit c - Saccharomyces cerevisiae (strain ATCC 204508 / S288c) (Baker's yeast) - 4 TMS; VMA5 (P31412) - V-type proton ATPase subunit C - Saccharomyces cerevisiae (strain ATCC 204508 / S288c) (Baker's yeast); VMA6 (P32366) - V-type proton ATPase subunit d - Saccharomyces cerevisiae (strain ATCC 204508 / S288c) (Baker's yeast) - Vacuole membrane / Peripheral membrane protein; VPH1 (P32563) - V-type proton ATPase subunit a, vacuolar isoform - Saccharomyces cerevisiae (strain ATCC 204508 / S288c) (Baker's yeast) - 9 TMS - Vacuole membrane / Multi-pass membrane protein; VMA8 (P32610) - V-type proton ATPase subunit D - Saccharomyces cerevisiae (strain ATCC 204508 / S288c) (Baker's yeast) - Vacuole membrane / Multi-pass membrane protein; VMA11 (P32842) - V-type proton ATPase subunit c' - Saccharomyces cerevisiae (strain ATCC 204508 / S288c) (Baker's yeast) - 4 TMS; VMA7 (P39111) - V-type proton ATPase subunit F - Saccharomyces cerevisiae (strain ATCC 204508 / S288c) (Baker's yeast); VMA13 (P41807) - V-type proton ATPase subunit H - Saccharomyces cerevisiae (strain ATCC 204508 / S288c) (Baker's yeast) - Vacuole membrane / Peripheral membrane protein; VMA10 (P48836) - V-type proton ATPase subunit G - Saccharomyces cerevisiae (strain ATCC 204508 / S288c) (Baker's yeast); STV1 (P37296) - V-type proton ATPase subunit a, Golgi isoform - Saccharomyces cerevisiae (strain ATCC 204508 / S288c) (Baker's yeast) - 8 TMS; VMA9 (Q3E7B6) - V-type proton ATPase subunit e - Saccharomyces cerevisiae (strain ATCC 204508 / S288c) (Baker's yeast) - 2 TMS
Structures: 1DFA, 1EF0, 1GPP, 1JVA, 1LWS, 1LWT, 1UM2, 1VDE, 1U7L, 2JTW, 2NVJ, 2RPW, 2K88, 1HO8, 3J9T, 3J9U, 3J9V, 2KZ9, 4DL0, 4EFA, 4RND, 4IX9, 2KWY, 5i1m, 5tj5, 5BW9, 5D80, 5VOX, 5VOY, 5VOZ, 6O7V, 6O7W, 6O7X, 6C6L, 6O7T, 6O7U, 6PE4, 6PE5, 5TJ5, 6HH0
PMIDs: 2521486, 8091856, 7813418, 17322287, 1371275, 2141385, 11283612, 14562106, 15665377, 17330950, 17287358, 17563356, 18407956, 2540044, 9169868, 1825730, 16847258, 7797485, 7831318, 7929071, 7929308, 9290212, 9169869, 2139027, 8533471, 9169867, 1656215, 11884132, 2905423, 2146742, 1417861, 8508780, 1534148, 14562095, 15335920, 9160747, 10644733, 10828056, 12235380, 1730668, 8416931, 8203165, 8196765, 15792803, 10781598, 11777935, 15751969, 15540116, 8509410, 9169871, 1385813, 8896271, 9153759, 9169874, 1491220, 8798414, 9506970, 10329659, 10473553, 11278748, 2145285, 8896263, 8626613, 9660816, 15718227, 1837023, 2192255, 9169875, 9030535, 2139779, 8091229, 7775427, 8349704, 10954728, 11416198
Pfam: PF00006, PF00306, PF02874, PF00137, PF01813, PF01990, PF03223, PF01992, PF01496, PF01991, PF03179, PF03224, PF11698

3.A.2.2.4  The 14 subunit vacuolar H+-ATPase, V1/V0, has been implicated in various human diseases including osteopetrosis, renal tubule acidosis, and cancer (Hinton et al., 2009). The transmembrane enzyme, Ribonuclease kappa, RNASEK (137 aas; 2 TMSs; UniProt acc# Q6P5S7), closely associates with the V-ATPase and is required for its function; its loss prevents the early events of endocytosis and the replication of multiple pathogenic viruses (Perreira et al. 2015). Cryo-EM allowed the construction of an atomic model, defining the enzyme's ATP:proton ratio as 3:10 and revealing a homolog of yeast subunit f in the membrane region, which appeared to be RNAseK (Abbas et al. 2020). The c ring encloses the transmembrane anchors for cleaved ATP6AP1/Ac45 and ATP6AP2/PRR, the latter of which is the (pro)renin receptor that, in other contexts, is involved in both Wnt signaling and the renin-angiotensin system that regulates blood pressure. This structure shows how ATP6AP1/Ac45 and ATP6AP2/PRR enable assembly of the enzyme's catalytic and membrane regions (Abbas et al. 2020). V-ATPase inhibitors, concanamycin and indole pentadiene, inhibit the enzyme by entry through the lipid membrane (Páli et al. 2004). ATP6V1, subunit H deficiency impairs glucose tolerance by augmenting endoplasmic reticulum stress in high fat diet fed mice (Yang et al. 2022). Defective lysosomal acidification provides a prognostic marker and therapeutic target for neurodegenerative diseases (Lo and Zeng 2023). Variants in ATP6V1B2 are related to a heterogeneous group of multisystemic disorders sometimes associated with variable neurological involvement, including developmental epileptic encephalopathies (Amore et al. 2023). The subunit, ATP6V0A4 is a potential biomarker in renal cell carcinoma (Xu et al. 2023). The V-ATPase complex component RNAseK is required for lysosomal hydrolase delivery and autophagosome degradation (Makar et al. 2024). The increased expression of V-ATPase following bafilomycin A1 suggests a critical role of the proton pump in glioblasstoma stem components (Giambra et al. 2024).
Example: 14 subunits of the V-type ATPase of Homo sapiens [Animals]
Substrates: hydron
Proteins: ATP6V1G1 (O75348) - V-type proton ATPase subunit G 1 - Homo sapiens (Human) - Endomembrane system / Peripheral membrane protein; ATP6V1B1 (P15313) - V-type proton ATPase subunit B, kidney isoform - Homo sapiens (Human) - Endomembrane system / Peripheral membrane protein; ATP6V1B2 (P21281) - V-type proton ATPase subunit B, brain isoform - Homo sapiens (Human) - Endomembrane system / Peripheral membrane protein; ATP6V1C1 (P21283) - V-type proton ATPase subunit C 1 - Homo sapiens (Human) - Endomembrane system / Peripheral membrane protein; ATP6V1E1 (P36543) - V-type proton ATPase subunit E 1 - Homo sapiens (Human) - Endomembrane system / Peripheral membrane protein; ATP6V1A (P38606) - V-type proton ATPase catalytic subunit A - Homo sapiens (Human) - Endomembrane system / Peripheral membrane protein; ATP6V0D1 (P61421) - V-type proton ATPase subunit d 1 - Homo sapiens (Human) - Endomembrane system / Peripheral membrane protein; ATP6V1F (Q16864) - V-type proton ATPase subunit F - Homo sapiens (Human) - Endomembrane system / Peripheral membrane protein; ATP6V1C2 (Q8NEY4) - V-type proton ATPase subunit C 2 - Homo sapiens (Human); ATP6V0A1 (Q93050) - V-type proton ATPase 116 kDa subunit a 1 - Homo sapiens (Human) - 8 TMS - Cytoplasmic vesicle membrane / Multi-pass membrane protein; ATP6V1G3 (Q96LB4) - V-type proton ATPase subunit G 3 - Homo sapiens (Human) - Endomembrane system / Peripheral membrane protein; ATP6V0A4 (Q9HBG4) - V-type proton ATPase 116 kDa subunit a 4 - Homo sapiens (Human) - 9 TMS - Apical cell membrane / Multi-pass membrane protein; ATP6V1H (Q9UI12) - V-type proton ATPase subunit H - Homo sapiens (Human) - Endomembrane system / Peripheral membrane protein; RNASEK (Q6P5S7) - Ribonuclease kappa - Homo sapiens (Human) - 2 TMS - Membrane / Multi-pass membrane protein
OMIM: 602722, 605239, 192130, 192132, 267300, 606939, 607027, 603097, 607028, 108746, 608861, 607296, 607160
PMIDs: 10973252, 14702039, 12414817, 15489334, 17974005, 12643545, 17081065, 2527371, 12444018, 9916796, 12579397, 1373501, 7945239, 7706273, 2145275, 8463241, 10931946, 8250920, 11707601, 2147024, 12384298, 11118322, 1533641, 8004105, 15461802, 11399750, 12036578, 18083107, 19413330, 16959974, 9620685, 10810093, 12032142, 18691976, 16710414, 9653160, 8581736, 15815621
Pfam: PF01496, PF00006, PF00306, PF02874, PF03223, PF01992, PF01991, PF03224, PF11698, PF03179, PF01990

3.A.2.2.5  H -translocating V-type ATPase (Dettmer et al., 2006). The mung bean (Phaseolus aureus) subunits a and c (c' and c") alone catalyzes passive channel-mediated proton flux, but the a,c,d complex does not (Ouyang et al., 2008). A 4 TMS c-subunit of Tamarix hispida (onion), almost identical to the c-subunit of the A. thaliana homologue, plays a stress tolerance role in response to salt, drought, UV, oxidation, heat, cold, and heavy metals (Gao et al. 2011). The VHA-H subunit is up-regluated upon high salt stress conditions (Yang et al. 2018). The VHAc`1 protein seems to play an important role in plant stress tolerance (Wang et al. 2020). V-ATPase subunit A: Nuclear shuttling mediates distinct roles in Dark- and MeJA-induced leaf senescence in rice (Wang et al. 2025).
Example: V-type ATPase of Arabidopsis thaliana VatA (O23654) VatB1 (P11574) VatB2 (Q9SZN1) VatB3 (Q8W4E2) VatC (Q9SDS7) VatD (Q9XGM1) VatE1 (Q39258) VatE2 (Q9C9Z8) VatE3 (P0CAN7) VatF (Q9ZQX4) VatG1 (O82628) VatG2 (O82629) VatG3 (Q9SZH0) VatH (Q9LX65) VatL1 (P59227) VatL2 (P59228) VatL4 (P59229) [Eukaryotes]
Substrates: hydron
Proteins: VHA-A (O23654) - V-type proton ATPase catalytic subunit A - Arabidopsis thaliana (Mouse-ear cress) - Vacuole membrane / Peripheral membrane protein; VHA-B1 (P11574) - V-type proton ATPase subunit B1 - Arabidopsis thaliana (Mouse-ear cress) - Vacuole membrane / Peripheral membrane protein; VHA-B2 (Q9SZN1) - V-type proton ATPase subunit B2 - Arabidopsis thaliana (Mouse-ear cress) - Vacuole membrane / Peripheral membrane protein; VHA-B3 (Q8W4E2) - V-type proton ATPase subunit B3 - Arabidopsis thaliana (Mouse-ear cress) - Vacuole membrane / Peripheral membrane protein; VHA-C (Q9SDS7) - V-type proton ATPase subunit C - Arabidopsis thaliana (Mouse-ear cress) - Vacuole membrane / Peripheral membrane protein; VHA-D (Q9XGM1) - V-type proton ATPase subunit D - Arabidopsis thaliana (Mouse-ear cress) - Vacuole membrane / Peripheral membrane protein; VHA-E1 (Q39258) - V-type proton ATPase subunit E1 - Arabidopsis thaliana (Mouse-ear cress) - Vacuole membrane / Peripheral membrane protein; VHA-E2 (Q9C9Z8) - V-type proton ATPase subunit E2 - Arabidopsis thaliana (Mouse-ear cress) - Vacuole membrane / Peripheral membrane protein; VHA-E3 (P0CAN7) - V-type proton ATPase subunit E3 - Arabidopsis thaliana (Mouse-ear cress) - Vacuole membrane / Peripheral membrane protein; VHA-F (Q9ZQX4) - V-type proton ATPase subunit F - Arabidopsis thaliana (Mouse-ear cress) - 2 TMS - Vacuole membrane / Peripheral membrane protein; VHA-G1 (O82628) - V-type proton ATPase subunit G1 - Arabidopsis thaliana (Mouse-ear cress) - Vacuole membrane / Peripheral membrane protein; VHA-G2 (O82629) - V-type proton ATPase subunit G2 - Arabidopsis thaliana (Mouse-ear cress) - Vacuole membrane / Peripheral membrane protein; VHA-G3 (Q9SZH0) - V-type proton ATPase subunit G3 - Arabidopsis thaliana (Mouse-ear cress) - Vacuole membrane / Peripheral membrane protein; VHA-H (Q9LX65) - V-type proton ATPase subunit H - Arabidopsis thaliana (Mouse-ear cress) - Vacuole membrane / Peripheral membrane protein; VHA-c1 (P59227) - V-type proton ATPase subunit c1 - Arabidopsis thaliana (Mouse-ear cress) - 4 TMS - Vacuole membrane / Multi-pass membrane protein; VHA-c2 (P59228) - V-type proton ATPase subunit c2 - Arabidopsis thaliana (Mouse-ear cress) - 4 TMS - Vacuole membrane / Multi-pass membrane protein; VHA-c4 (P59229) - V-type proton ATPase subunit c4 - Arabidopsis thaliana (Mouse-ear cress) - 4 TMS - Vacuole membrane / Multi-pass membrane protein
PMIDs: 11130712, 14593172, 11950611, 20543027, 2903860, 8580968, 10617198, 19423640, 10617574, 16427632, 10366676, 11130713, 19376835, 15610355, 16618929, 17565583, 7579175, 10617197
Pfam: PF00006, PF00306, PF02874, PF03223, PF01813, PF01991, PF01990, PF03179, PF03224, PF11698, PF00137

3.A.2.2.6  H+-translocating V-type ATPase (Knight and Behm 2012). The c-subunit, ATP6V0C is upregulated by the drug against L. donovani, naloxonazine (De Muylder et al. 2016). ATP6V1B1 is present in elevated amounts in the ionocytes of several mammalian tissues (Pou Casellas et al. 2023). The catalytic F1 head rotates with the central γ-subunit for the first part of each ATP-generating power stroke. Joint rotation is enabled by subunit δ/OSCP acting as a flexible hinge between F1 and the peripheral stalk. Subunit a conducts protons to and from the c-ring rotor through two conserved aqueous channels. The channels are separated by ∼6 Å in the hydrophobic core of Fo, resulting in a strong local field that generates torque to drive rotary catalysis in F1. The structure of the chloroplast F1Fo complex explains how ATPase activity is turned off at night by a redox switch. Structures of mitochondrial ATP synthase dimers indicate how they shape the inner membrane cristae (Kühlbrandt 2019). Prosapogenin A (PA) may act as a V-ATPase agonist, targeting lysosomal acidification, presenting a new potential therapeutic option for ATC treatment (Liu et al. 2024). Golgi pH elevation due to loss of V-ATPase subunit V0a2 function correlates with tissue-specific glycosylation changes and globozoospermia (Kopp et al. 2024). Variants of the ATP6V0A4 gene can give rise to neonatal onset distal renal tubular acidosis (Antoniadi et al. 2024).
Example: V-type ATPase of Mus musculus Atp6v0a1 (Q9Z1G4) Atp6v0a2 (P15920) Tcirg1 (F6ZFB8) Atp6v0a4 (Q920R6) Atp6V0b (Q91V37) Atp6v0c (P63082) Atp6v0d1 (P51863) Atp6v0d2 (Q80SY3) Atp6v0e (Q9CQD8) Atp6v0e2 (Q91XE7) Atp6v1a (P50516) Atp6v1b1 (Q91YH6) Atp6v1b2 (P62814) Atp6v1c1 (Q9Z1G3) Atp6v1c2 (Q99L60) Atp6v1d (P57746) Atp6v1e1 (P50518) Atp6v1e2 (Q9D593) Atp6v1f (Q9D1K2) Atp6v1g1 (Q9CR51) Atp6v1g2 (Q9WTT4) Atp6v1g3 (Q8BMC1) Atp6v1h (Q8BVE3) [Animals]
Substrates: hydron
Proteins: Atp6v0a1 (Q9Z1G4) - V-type proton ATPase 116 kDa subunit a 1 - Mus musculus (Mouse) - 9 TMS - Cytoplasmic vesicle membrane / Multi-pass membrane protein; Atp6v0a2 (P15920) - V-type proton ATPase 116 kDa subunit a 2 - Mus musculus (Mouse) - 8 TMS; F6ZFB8 - Protein Tcirg1 - Mus musculus (Mouse) - 1 TMS; Atp6v0a4 (Q920R6) - V-type proton ATPase 116 kDa subunit a 4 - Mus musculus (Mouse) - 9 TMS; Atp6v0b (Q91V37) - V-type proton ATPase 21 kDa proteolipid subunit c'' - Mus musculus (Mouse) - 5 TMS; Atp6v0c (P63082) - V-type proton ATPase 16 kDa proteolipid subunit c - Mus musculus (Mouse) - 4 TMS; Atp6v0d1 (P51863) - V-type proton ATPase subunit d 1 - Mus musculus (Mouse); Atp6v0d2 (Q80SY3) - V-type proton ATPase subunit d 2 - Mus musculus (Mouse); Atp6v0e1 (Q9CQD8) - V-type proton ATPase subunit e 1 - Mus musculus (Mouse) - 2 TMS; Atp6v0e2 (Q91XE7) - V-type proton ATPase subunit e 2 - Mus musculus (Mouse) - 2 TMS - Membrane / Multi-pass membrane protein; Atp6v1a (P50516) - V-type proton ATPase catalytic subunit A - Mus musculus (Mouse); Atp6v1b1 (Q91YH6) - V-type proton ATPase subunit B, kidney isoform - Mus musculus (Mouse); Atp6v1b2 (P62814) - V-type proton ATPase subunit B, brain isoform - Mus musculus (Mouse); Atp6v1c1 (Q9Z1G3) - V-type proton ATPase subunit C 1 - Mus musculus (Mouse); Atp6v1c2 (Q99L60) - V-type proton ATPase subunit C 2 - Mus musculus (Mouse); Atp6v1d (P57746) - V-type proton ATPase subunit D - Mus musculus (Mouse); Atp6v1e1 (P50518) - V-type proton ATPase subunit E 1 - Mus musculus (Mouse); Atp6v1e2 (Q9D593) - V-type proton ATPase subunit E 2 - Mus musculus (Mouse); Atp6v1f (Q9D1K2) - V-type proton ATPase subunit F - Mus musculus (Mouse); Atp6v1g1 (Q9CR51) - V-type proton ATPase subunit G 1 - Mus musculus (Mouse); Atp6v1g2 (Q9WTT4) - V-type proton ATPase subunit G 2 - Mus musculus (Mouse); Atp6v1g3 (Q8BMC1) - V-type proton ATPase subunit G 3 - Mus musculus (Mouse); Atp6v1h (Q8BVE3) - V-type proton ATPase subunit H - Mus musculus (Mouse)
Structures: 2LX4

3.A.2.2.7  H+-translocating V-type ATPase (Knight and Behm 2012).
Example: V-type ATPase of Caenorhabditis elegans VHA5 (G5EEK9) VHA6 (G5EGP4) VHA7 (G5EDH1) UNC32 (P30628) VHA4 (G5EDB8) VHA1 (Q21898) VHA2/3 (P34546) VHA16 (Q95YD5) VHA17 (Q20591) VHA13 (Q9XW92) VHA12 (Q19626) SPE5 (Q9N5A0) VHA11 (Q9XXU9) VHA14 (P34462) VHA8 (Q95X44) VHA9 (Q23680) VHA10 (P91303) VHA15 (Q22494) VHA18 (Q20666) [Animals]
Substrates: hydron
Proteins: vha-5 (G5EEK9) - V-type proton ATPase 116 kDa subunit a 2 - Caenorhabditis elegans - 8 TMS; vha-6 (G5EGP4) - V-type proton ATPase 116 kDa subunit a 3 - Caenorhabditis elegans - 8 TMS; vha-7 (G5EDH1) - V-type proton ATPase 116 kDa subunit a 4 - Caenorhabditis elegans - 6 TMS; unc-32 (P30628) - V-type proton ATPase 116 kDa subunit a 1 - Caenorhabditis elegans - 7 TMS; vha-4 (G5EDB8) - V-type proton ATPase 21 kDa proteolipid subunit c'' - Caenorhabditis elegans - 5 TMS; vha-1 (Q21898) - V-type proton ATPase 16 kDa proteolipid subunit c 1 - Caenorhabditis elegans - 4 TMS - Vacuole membrane / Multi-pass membrane protein; vha-2 (P34546) - V-type proton ATPase 16 kDa proteolipid subunit c 2 - Caenorhabditis elegans - 4 TMS - Vacuole membrane / Multi-pass membrane protein; vha-16 (Q95YD5) - Protein VHA-16 - Caenorhabditis elegans; vha-17 (Q20591) - V-type proton ATPase subunit e - Caenorhabditis elegans - 2 TMS - Membrane / Multi-pass membrane protein; vha-13 (Q9XW92) - V-type proton ATPase catalytic subunit A - Caenorhabditis elegans; vha-12 (Q19626) - V-type proton ATPase subunit B 1 - Caenorhabditis elegans; spe-5 (Q9N5A0) - V-type proton ATPase subunit B 2 - Caenorhabditis elegans; vha-11 (Q9XXU9) - V-type proton ATPase subunit C - Caenorhabditis elegans - Cytoplasm; vha-14 (P34462) - V-type proton ATPase subunit D - Caenorhabditis elegans; vha-8 (Q95X44) - V-type proton ATPase subunit E - Caenorhabditis elegans; vha-9 (Q23680) - Probable V-type proton ATPase subunit F - Caenorhabditis elegans; vha-10 (P91303) - Probable V-type proton ATPase subunit G - Caenorhabditis elegans; vha-15 (Q22494) - Probable V-type proton ATPase subunit H 2 - Caenorhabditis elegans; vha-18 (Q20666) - Probable V-type proton ATPase subunit H 1 - Caenorhabditis elegans

3.A.2.2.8  V-type ATPase with 13 subunits
Example: V-type ATPase of Paramecium tetraurelia VatA1_1, 832 aas (Q6BFK1) VatA2_1, 906 aas (Q3SDD1) VatA3_1, 800 aas (Q3SDC9) VatA4_1, 772 aas (Q3SDC7) VatA5_1, 850 aas (Q3SDC6) VatA6_1, 831 aas (Q3SDC5) VatA7_1, 768 aas (Q3SDC3) VatA8_1, 793 aas (Q6BGD8) VatA9_1, 860 aas (Q3SDB6) Vat beta subunit, 511 aas (Q3SEA2) VhaA1/A2, 618 aas (Q4UJ82) VhaC5/C6, 165 aas (Q4UJ88) VhaF1, 127 aas (Q4UJ86) [Alveolata (Ciliates)]
Substrates: hydron
Proteins: GSPATT00000119001 (Q6BFK1) - Chromosome undetermined scaffold_1, whole genome shotgun sequence - Paramecium tetraurelia - 6 TMS; Q3SDD1 - V-ATPase a subunit 2_1 isotype of the V0 sector - Paramecium tetraurelia - 6 TMS; GSPATT00018094001 (Q3SDC9) - Chromosome undetermined scaffold_55, whole genome shotgun sequence - Paramecium tetraurelia - 6 TMS; GSPATT00036763001 (Q3SDC7) - Chromosome undetermined scaffold_163, whole genome shotgun sequence - Paramecium tetraurelia - 7 TMS; GSPATT00007422001 (Q3SDC6) - Chromosome undetermined scaffold_18, whole genome shotgun sequence - Paramecium tetraurelia - 6 TMS; GSPATT00031737001 (Q3SDC5) - Chromosome undetermined scaffold_125, whole genome shotgun sequence - Paramecium tetraurelia - 6 TMS; GSPATT00018870001 (Q3SDC3) - Chromosome undetermined scaffold_58, whole genome shotgun sequence - Paramecium tetraurelia - 6 TMS; GSPATT00000458001 (Q6BGD8) - Chromosome undetermined scaffold_1, whole genome shotgun sequence - Paramecium tetraurelia - 6 TMS; Q3SDB6 - V-ATPase a subunit 9_1 isotype of the V0 sector - Paramecium tetraurelia - 6 TMS; Q3SEA2 - Vacuolar ATPase beta, putative - Paramecium tetraurelia; Q4UJ82 - Chromosome undetermined scaffold_349, whole genome shotgun sequence - Paramecium tetraurelia; Q4UJ88 - Chromosome undetermined scaffold_15, whole genome shotgun sequence - Paramecium tetraurelia - 4 TMS; Q4UJ86 - V-type proton ATPase subunit F - Paramecium tetraurelia

3.A.2.2.9  subunit c of the H+-pumping V-type ATPase. Found to be essential for bloodstream-form Trypanosoma brucei through a genome-wide RNAi screen (Schmidt et al. 2018).
Example: c-subunit of Trypanosoma brucei
Substrates: hydron
Protein: Tb10.100.0090 (Q38CL8) - V-type proton ATPase proteolipid subunit - Trypanosoma brucei brucei (strain 927/4 GUTat10.1) - 5 TMS - Vacuole membrane / Multi-pass membrane protein

3.A.2.2.10  13 component V-type ATPase of Plasmodium falciparum. (1) VapA (V1 subunit A; 611 aas), (2) VapB (V1 subunit B; 494 aas), (3) VapC (V1 subunit C; 383 aas), (4) V1 subunit D; 347 aas), (5) VapE (V1 subunit E; 235 aas), (6) VapF (V1 subunit F; 128 aas), (7) VapG (V1 subunit G; 123 aas) (8) VapH; V1 subunit; 455 aas), (9) Vo subunit a; 299 aas), (10) Vo subunit c; 165 aas), (11) Vo subunit C*; 181 aas), (12) Vo subunit d; 382 aas), (13) Vo subunit e; 78 aas). The system is involved in the active export of H+ from the cytoplasm (Wunderlich 2022).
Example: V-type ATPase of Plasmodium falciparum
Substrates: hydron
Proteins: vapA (Q76NM6) - V-type proton ATPase catalytic subunit A - Plasmodium falciparum (isolate 3D7); VAPB (Q25691) - V-type proton ATPase subunit B - Plasmodium falciparum; PF3D7_0106100 (Q8I280) - V-type proton ATPase subunit C - Plasmodium falciparum (isolate 3D7); PF3D7_1341900 (Q8IDS0) - V-type proton ATPase subunit D, putative - Plasmodium falciparum (isolate 3D7); PF3D7_0934500 (Q8I2H3) - V-type proton ATPase subunit E, putative - Plasmodium falciparum (isolate 3D7); PF3D7_1140100 (Q8IHW4) - V-type proton ATPase subunit F - Plasmodium falciparum (isolate 3D7) - 1 TMS; PF3D7_1323200 (Q8IE84) - V-type proton ATPase subunit G, putative - Plasmodium falciparum (isolate 3D7); PF3D7_1306600 (Q8IEP9) - V-type proton ATPase subunit H - Plasmodium falciparum (isolate 3D7); PF3D7_1354400 (Q8IDF7) - V-type proton ATPase 21 kDa proteolipid subunit, putative - Plasmodium falciparum (isolate 3D7) - 4 TMS - Membrane / Multi-pass membrane protein; PF3D7_1464700 (Q8IKJ0) - V-type proton ATPase subunit - Plasmodium falciparum (isolate 3D7); PF3D7_0721900 (C0H4P0) - V-type ATPase V0 subunit e, putative - Plasmodium falciparum (isolate 3D7) - 2 TMS - Membrane / Multi-pass membrane protein; PF3D7_0806800 (Q8IAQ8) - V-type proton ATPase subunit a, putative - Plasmodium falciparum (isolate 3D7) - 8 TMS

3.A.2.2.11  Potentially 9 component V-type ATPase. This vacuolar H+ ATPase (V-ATPase), was dispensable for promastigote growth in Leishmania mexicano in vitro but essential for survival of the disease-causing amastigotes (Albuquerque-Wendt et al. 2025).
Example: V-type ATPase of Trypanosoma grayi (6 dissimilar subunits) [1. A subunit of 637 aas and 0 TMSs 2. B subunit of 496 aas and possibly 1 N-terminal TMS 3. C subunit of 381 aas and possibly 2 or 4 TMSs 4. 16 kDa proteolipid subunit of 150 aas with 4 TMSs 5. 191 aa subunit with 5 TMSs 6. 224 aa subunit with 5 TMSs 7. 772 aa A subunit with 7 putative TMSs 8. 741 aa subunit with 6 putative TMSs 9. 472 aa subunit with 6 putative TM]
Substrates: hydron
Proteins: KEG10631.1 - putative V-type ATPase, A subunit - Trypanosoma grayi; KEG10108.1 - vacuolar ATP synthase subunit B - Trypanosoma grayi; KEG15105.1 - vacuolar ATP synthase subunit c - Trypanosoma grayi; KEG07934.1 - putative vacuolar ATP synthase 16 kDa proteolipid subunit - Trypanosoma grayi - 4 TMS; KEG11976.1 - vacuolar ATP synthase - Trypanosoma grayi - 5 TMS; KEG14389.1 - putative vacuolar ATP synthase - Trypanosoma grayi - 5 TMS; KEG12320.1 - vacuolar proton translocating ATPase subunit A - Trypanosoma grayi - 7 TMS; KEG13462.1 - vacuolar proton-ATPase-like protein - Trypanosoma grayi - 6 TMS; KEG13226.1 - ATP synthase - Trypanosoma grayi - 3 TMS

3.A.2.3.1  H+-translocating A-type ATPase (Pisa et al., 2007b). Schlegel et al. 2012 studied the methanogenic archaeon Methanosarcina acetivorans using assays of ATP hydrolysis and ion transport in inverted membrane vesicles, and experimentally demonstrated that the rotary mechanism of its ATP synthase is coupled to the concurrent translocation of both H+ and Na+ across the membrane under physiological conditions. Using free-energy molecular simulations, the ion selectivity of the binding sites in the membrane rotor, which appears to have been tuned via amino acid substitutions so that ATP synthesis in M. acetivorans can be driven by the H+ and Na+ gradients resulting from methanogenesis. This promiscuity is a molecular mechanism of adaptation to life at the thermodynamic limit (Schlegel et al. 2012).
Example: A-type ATPase of Methanosarcina mazei AhaABCDEFG [Archaea]
Substrates: hydron
Proteins: atpE (Q60183) - A-type ATP synthase subunit E - Methanosarcina mazei (strain ATCC BAA-159 / DSM 3647 / Goe1 / Go1 / JCM 11833 / OCM 88) (Methanosarcina frisia) - Cell inner membrane / Multi-pass membrane protein; atpC (Q60184) - A-type ATP synthase subunit C - Methanosarcina mazei (strain ATCC BAA-159 / DSM 3647 / Goe1 / Go1 / JCM 11833 / OCM 88) (Methanosarcina frisia) - Cell inner membrane / Multi-pass membrane protein; atpF (Q60185) - A-type ATP synthase subunit F - Methanosarcina mazei (strain ATCC BAA-159 / DSM 3647 / Goe1 / Go1 / JCM 11833 / OCM 88) (Methanosarcina frisia) - Cell inner membrane / Multi-pass membrane protein; atpA (Q60186) - A-type ATP synthase subunit A - Methanosarcina mazei (strain ATCC BAA-159 / DSM 3647 / Goe1 / Go1 / JCM 11833 / OCM 88) (Methanosarcina frisia) - Cell inner membrane / Multi-pass membrane protein; atpB (Q60187) - A-type ATP synthase subunit B - Methanosarcina mazei (strain ATCC BAA-159 / DSM 3647 / Goe1 / Go1 / JCM 11833 / OCM 88) (Methanosarcina frisia) - Cell inner membrane / Multi-pass membrane protein; atpD (Q60188) - A-type ATP synthase subunit D - Methanosarcina mazei (strain ATCC BAA-159 / DSM 3647 / Goe1 / Go1 / JCM 11833 / OCM 88) (Methanosarcina frisia) - Cell inner membrane / Multi-pass membrane protein; atpG (Q60189) - A-type ATP synthase subunit G - Methanosarcina mazei (strain ATCC BAA-159 / DSM 3647 / Goe1 / Go1 / JCM 11833 / OCM 88) (Methanosarcina frisia) - 1 TMS - Cell inner membrane / Multi-pass membrane protein
Structures: 2C61, 2RKW, 3B2Q, 3DSR, 3EIU, 2OV6, 3SSA, 3TGW, 3TIV
PMIDs: 8702544, 12125824
Pfam: PF00006, PF00306, PF02874, PF01992, PF01813, PF01991, PF01990

3.A.2.3.2  The A1A0-ATP synthase, Aha ABCDEFHIK or MbbrA1A0 (AhaC has 4 TMSs; each hairpin has a complete Na+-binding motif. Can use Na+ or H+ to synthesize ATP (McMillan et al., 2011).
Example: Aha ABCDEFHIK of Methanobrevibacter ruminantium Aha A (D3E1Z1) Aha B (D3E1Z2) Aha C (D3E1Y9) Aha D (D3E1Z3) Aha E (D3E1Y8) Aha F (D3E1Z0) Aha H (D3E1Y5) Aha I (D3E1Y6) Aha K (D3E1Y7) [Archaea]
Substrates: sodium(1+), hydron
Proteins: MRU_RS03555 (D3E1Z1) - V-type ATP synthase alpha chain - Methanobrevibacter ruminantium (strain ATCC 35063 / DSM 1093 / JCM 13430 / M1); MRU_RS03560 (D3E1Z2) - V-type ATP synthase beta chain - Methanobrevibacter ruminantium (strain ATCC 35063 / DSM 1093 / JCM 13430 / M1); MRU_RS03545 (D3E1Y9) - V-type ATP synthase subunit C - Methanobrevibacter ruminantium (strain ATCC 35063 / DSM 1093 / JCM 13430 / M1) - 1 TMS; MRU_RS03565 (D3E1Z3) - V-type ATP synthase subunit D - Methanobrevibacter ruminantium (strain ATCC 35063 / DSM 1093 / JCM 13430 / M1); MRU_RS03540 (D3E1Y8) - V-type proton ATPase subunit E - Methanobrevibacter ruminantium (strain ATCC 35063 / DSM 1093 / JCM 13430 / M1); MRU_RS03550 (D3E1Z0) - V-type ATP synthase subunit F - Methanobrevibacter ruminantium (strain ATCC 35063 / DSM 1093 / JCM 13430 / M1); ahaH (D3E1Y5) - A1A0 archaeal ATP synthase subunit H AhaH - Methanobrevibacter ruminantium (strain ATCC 35063 / DSM 1093 / JCM 13430 / M1); MRU_RS03530 (D3E1Y6) - A1A0 archaeal ATP synthase subunit I AhaI - Methanobrevibacter ruminantium (strain ATCC 35063 / DSM 1093 / JCM 13430 / M1) - 7 TMS; MRU_RS03535 (D3E1Y7) - A1A0 archaeal ATP synthase subunit K AhaK - Methanobrevibacter ruminantium (strain ATCC 35063 / DSM 1093 / JCM 13430 / M1) - 4 TMS
PMIDs: 20126622
Pfam: PF00006, PF00306, PF02874, PF01992, PF01813, PF01991, PF01990, PF01496, PF00137